ERK cascade ( EGF signaling pathway Diagram )

Organism: Drosophila melanogaster
Source: INOH (Pathway Commons 12) MI0022959

References, PMID: 17092823, 16771628

Steps in order:

Step 1. Phosphorylation reaction
Reaction: Dsor1 -> Dsor1_p {phosphorylated}
Takes place in: cytosol
Catalysed by: Raf_p_act {phosphorylated at 701} [extrinsic component of cytoplasmic side of plasma membrane]
References, PMID: 17092823, 16771628
Leads to: step 2

Step 2. Phosphorylation reaction
Reaction: ERKA (rl) -> ERKA_p (rl) {2 x phosphorylated}
Takes place in: cytosol
Catalysed by: Dsor1_p {phosphorylated}
References, PMID: 17092823, 16771628
Leads to: step 3

Step 3. Translocation
Reaction: ERKA_p (rl) {2 x phosphorylated} [cytosol] -> ERKA_p (rl) {2 x phosphorylated} [nucleus]
References, PMID: 17092823, 16771628
Leads to: step 4, step 5

Step 4. Phosphorylation reaction
Reaction: PntP2 -> PntP2_p {phosphorylated}
Takes place in: nucleus
Catalysed by: ERKA_p (rl) {2 x phosphorylated}
References, PMID: 17092823, 16771628

Step 5. Phosphorylation reaction
Reaction: Yan (aop) -> Yan_p (aop) {phosphorylated at 127}
Takes place in: nucleus
Catalysed by: ERKA_p (rl) {2 x phosphorylated}
References, PMID: 17092823, 16123311, 16771628

Participating genes (5): Dsor1, Raf, aop, pnt, rl